olaparib
Mus musculus, Comparative Toxicogenomics Database, MeSH C531550

Interactions in context:
- [Dietary Fats co-treated with olaparib] results in decreased expression of ACACA mRNA (PMID 27984176)
- [Dietary Fats co-treated with olaparib] results in decreased expression of ACACB mRNA (PMID 27984176)
- [Dietary Fats co-treated with olaparib] results in decreased expression of ACOX1 mRNA (PMID 27984176)
- olaparib inhibits the reaction [[Methionine deficiency co-treated with Choline deficiency] results in increased expression of ACTA2 mRNA] (PMID 27984176)
- olaparib inhibits the reaction [[Methionine deficiency co-treated with Choline deficiency] results in increased expression of ADGRE1 mRNA] (PMID 27984176)
- olaparib inhibits the reaction [Ethanol results in increased expression of CCL2 protein] (PMID 29317476)
- olaparib inhibits the reaction [[Methionine deficiency co-treated with Choline deficiency] results in increased expression of CCN2 mRNA] (PMID 27984176)
- [Ethanol co-treated with Dietary Fats co-treated with olaparib] results in decreased expression of CCR2 mRNA (PMID 27984176)
- olaparib inhibits the reaction [[Methionine deficiency co-treated with Choline deficiency] results in increased expression of COL1A1 mRNA] (PMID 27984176)
- [Ethanol co-treated with Dietary Fats co-treated with olaparib] results in decreased expression of CXCL2 mRNA (PMID 27984176)
- olaparib inhibits the reaction [[Methionine deficiency co-treated with Choline deficiency] results in increased expression of CXCL2 mRNA] (PMID 27984176)
- [Dietary Fats co-treated with olaparib] results in decreased expression of FASN mRNA (PMID 27984176)
- [Ethanol co-treated with Dietary Fats co-treated with olaparib] results in decreased expression of GPT protein (PMID 27984176)
- olaparib inhibits the reaction [[Methionine deficiency co-treated with Choline deficiency] results in increased expression of GPT protein] (PMID 27984176)
- [Ethanol co-treated with Dietary Fats co-treated with olaparib] results in decreased expression of ICAM1 mRNA (PMID 27984176)
- [Ethanol co-treated with Dietary Fats co-treated with olaparib] results in decreased expression of IL1B mRNA (PMID 27984176)
- olaparib inhibits the reaction [Ethanol results in increased expression of IL6 protein] (PMID 29317476)
- [Ethanol co-treated with Dietary Fats co-treated with olaparib] results in decreased expression of LY6G mRNA (PMID 27984176)
- olaparib inhibits the reaction [[Methionine deficiency co-treated with Choline deficiency] results in increased expression of LY6G mRNA] (PMID 27984176)
- [Ethanol co-treated with Dietary Fats co-treated with olaparib] results in decreased expression of MPO protein (PMID 27984176)
- olaparib inhibits the reaction [Hydrogen Peroxide results in increased activity of PARP1 protein] (PMID 24814482)
- [Dietary Fats co-treated with olaparib] results in decreased expression of PPARA mRNA (PMID 27984176)
- [Dietary Fats co-treated with olaparib] results in decreased expression of SREBF1 mRNA (PMID 27984176)
- olaparib inhibits the reaction [[Methionine deficiency co-treated with Choline deficiency] results in increased expression of TGFB1 mRNA] (PMID 27984176)
- [Ethanol co-treated with Dietary Fats co-treated with olaparib] results in decreased expression of TNF mRNA (PMID 27984176)
- olaparib inhibits the reaction [Ethanol results in increased expression of TNF protein] (PMID 29317476)
- olaparib inhibits the reaction [[Methionine deficiency co-treated with Choline deficiency] results in increased expression of TNF mRNA] (PMID 27984176)

Effects on cell and tissue processes:
- olaparib results in increased cell death, in Fetus, Oligodendroglia, Cells, Cultured (PMID 28600955)
- olaparib results in decreased cell maturation, in Fetus, Oligodendroglia, Cells, Cultured (PMID 28600955)
- olaparib inhibits the reaction [Ethanol results in decreased cholesterol homeostasis], in Plasma (PMID 29317476)
- olaparib inhibits the reaction [[Ethanol results in decreased cholesterol homeostasis] which results in increased abundance of Cholesterol], in Plasma (PMID 29317476)
- olaparib inhibits the reaction [[Methionine deficiency co-treated with Choline deficiency] results in increased inflammatory response], in Liver (PMID 27984176)
- olaparib inhibits the reaction [[Methionine deficiency co-treated with Choline deficiency] results in increased lipid biosynthetic process], in Liver (PMID 27984176)
- olaparib inhibits the reaction [Ethanol results in increased lipid droplet formation], in Liver (PMID 29317476)
- olaparib affects maintenance of cell number, in Fetus, Oligodendroglia, Cells, Cultured (PMID 28600955)
- olaparib affects maintenance of cell number, in Oligodendroglia, Cells, Cultured (PMID 28600955)
- olaparib inhibits the reaction [Ethanol results in increased negative regulation of multicellular organism growth], in Body Regions (PMID 29317476)
- olaparib results in increased positive regulation of cell death, in Mesenchymal Stem Cells, Cells, Cultured (PMID 26492236)
- olaparib results in increased positive regulation of cell death, in Osteoblasts, Cell Line (PMID 26492236)
- olaparib affects regulation of mitochondrial membrane potential, in Neuroglia, Cells, Cultured (PMID 24935635)
- [Dietary Fats co-treated with olaparib] results in decreased triglyceride biosynthetic process, in Liver (PMID 27984176)
- olaparib inhibits the reaction [[Methionine deficiency co-treated with Choline deficiency] results in increased triglyceride biosynthetic process], in Liver (PMID 27984176)
- olaparib inhibits the reaction [Ethanol results in decreased triglyceride homeostasis], in Liver (PMID 29317476)
- olaparib inhibits the reaction [Ethanol results in decreased triglyceride homeostasis], in Plasma (PMID 29317476)
- olaparib inhibits the reaction [[Ethanol results in decreased triglyceride homeostasis] which results in increased abundance of Triglycerides], in Liver (PMID 29317476)
- olaparib inhibits the reaction [[Ethanol results in decreased triglyceride homeostasis] which results in increased abundance of Triglycerides], in Plasma (PMID 29317476)
